Candidate Homo sapiens genes, from OCR of the figure and alias matching: IAPP, ATF6, EIF2A, ATF4

Caption: The UPR sensors PERK, IRE1α, and ATF6 control mRNA translation and transcriptional induction of UPR-regulated genes. Interaction of BiP with each UPR sensor prevents UPR signaling. Upon accumulation of unfolded protein, BiP is released from each sensor, leading to its activation. The ER protein kinase PERK is activated by homodimerization and autophosphorylation to phosphorylate eIF2α, thereby reducing the rate of mRNA translation and the biosynthetic protein-folding load on the ER. eIF2α phosphorylation paradoxically increases translation of Atf4 mRNA to produce a transcription factor that activates expression of genes encoding protein chaperones, ERAD machinery, enzymes that reduce oxidative stress, and functions in amino acid biosynthesis and transport. Dimerization of the ER protein kinase IRE1α triggers its endoribonuclease activity to induce cleavage of Xbp1 mRNA. Xbp1 mRNA is then ligated by an uncharacterized RNA ligase and translated to produce XBP1s. Concurrently, ATF6 released from BiP transits to the Golgi where it is cleaved to release a transcriptionally active fragment. Cleaved ATF6 acts in concert with XBP1s to induce expression of genes encoding protein chaperones and ERAD machinery. The RNase activity of IRE1α also degrades selective cellular mRNAs to reduce the client protein load upon the ER. Physiological stimuli that can activate the UPR in the β-cell include expression of misfolded proinsulin or IAPP, oxidative stress (ROS), and increases in the extracellular concentrations of glucose, fatty acids, or cytokines.
Paper: The Unfolded Protein Response: A Pathway That Links Insulin Demand with β-Cell Failure and Diabetes. Donalyn Scheuner, et al. Endocr Rev. 2008 May;29(3):317-333. PMC2528859, F2
Pathway figure: The UPR sensors PERK, IRE1A, and ATF6 control mRNA translation and transcriptional induction of UPR-regulated genes
